Pathway: phosphatidylinositol phosphate biosynthesis
Organism: Mycobacterium bovis (strain BCG / Pasteur 1173P2)

Class: Phospholipid metabolism

Member: Phosphatidylinositol phosphate synthase, gene pgsA1 (BCG_2637c), UniProt A0A0H3MFZ3, EC 2.7.8.-
  a CDP-1,2-diacyl-sn-glycerol + 1D-myo-inositol 3-phosphate = a 1,2-diacyl-sn-glycero-3-phospho-(1D-myo-inositol-3-phosphate) + CMP + H(+) [RHEA:60504] PMID:20798167, PMID:23225597
  1,2-di-(9Z-octadecenoyl)-sn-glycero-3-cytidine-5'-diphosphate + 1D-myo-inositol 3-phosphate = 1,2-di-(9Z-octadecenoyl)-sn-glycero-3-phospho-(1D-myo-inositol-3-phosphate) + CMP + H(+) [RHEA:61216] PMID:20798167, PMID:23225597
  Cofactors: Mg(2+)
  Regulation: Competitively inhibited by several inositol 1-phosphate analogs, including the phosphonate analog 1-deoxy-1-phosphonomethyl-myo-inositol (Ino-C-P).
  Location: Cell membrane; Multi-pass membrane protein
  Evidence for the pathway: experimental (PMID:20798167)
